Reaction: (22S)-22-hydroxycampest-4-en-3-one + H2O = (22R,23R)-22,23-dihydroxycampest-4-en-3-one
Not balanced or not checked.

The same reaction in each source database:
- ModelSEED: H2O + 22alpha-Hydroxy-campest-4-en-3-one = 2 H+ + (22R,23R)-22,23-Dihydroxy-campest-4-en-3-one

Names: rxn959_c; rxn959_g
EC numbers: 1.14.-.-
Source identifiers: ModelSEED rxn33293, ModelSEED rxn33294
MetaNetX MNXR180294
